Regulon: NsrR regulon
Organism: Alcanivorax borkumensis SK2
Source: RegPrecise 3
Regulator type: Transcription factor
Regulation mode: repressor
Size: 2 genes in 2 operons
Method: comparative genomics reconstruction; positions are relative to the first gene's start codon
Biological process: Nitrosative stress response
Effector: Nitric oxide
Regulator family: Rrf2
Regulator locus tag: ABO_2120
Regulog: NsrR - Oceanospirillales/Alteromonadales

Regulated operons:
- hmp. Site: ACCTCCAAAAAATGAGTATCT at -84 (score 4.1). Genes: hmp (ABO_2119): Flavohemoprotein (Hemoglobin-like protein) (Flavohemoglobin) (Nitric oxide dioxygenase) (EC 1.14.12.17).
- nsrR. Site: AGATACTCATTTTTTGGAGGT at -27 (score 4.1). Genes: nsrR (ABO_2120): Nitrite-sensitive transcriptional repressor NsrR.
